# FRZB
Organism: Homo sapiens
Protein name: Secreted frizzled-related protein 3

Ligands in cell-cell communication lists:
- WNT1 (Proto-oncogene Wnt-1): listed by CellPhoneDB v5, NicheNet v1; Signaling by WNT inhibition; ligand-ligand; inhibitory; predicted; PMID 12775774
- WNT3 (Proto-oncogene Wnt-3): listed by CellPhoneDB v5, NicheNet v1; Signaling by WNT inhibition; ligand-ligand; inhibitory; predicted; PMID 12775774
- WNT3A (Protein Wnt-3a): listed by CellPhoneDB v5, NicheNet v1; Signaling by WNT inhibition; ligand-ligand; inhibitory; predicted; PMID 12775774
- WNT5A (Protein Wnt-5a): listed by CellPhoneDB v5, NicheNet v1; Signaling by WNT inhibition; ligand-ligand; inhibitory; predicted; PMID 12775774
- WNT8A (Protein Wnt-8a): listed by CellPhoneDB v5, NicheNet v1; Signaling by WNT inhibition; ligand-ligand; inhibitory; predicted; PMID 12775774
- WNT10A (Protein Wnt-10a): listed by CellPhoneDB v5; Signaling by WNT inhibition; ligand-ligand; inhibitory; PMID 29979633
- WNT11 (Protein Wnt-11): listed by CellPhoneDB v5; Signaling by WNT inhibition; ligand-ligand; inhibitory; PMID 12775774
- WNT16 (Protein Wnt-16): listed by CellPhoneDB v5; Signaling by WNT inhibition; ligand-ligand; inhibitory; PMID 12775774
- WNT2 (Protein Wnt-2): listed by CellPhoneDB v5; Signaling by WNT inhibition; ligand-ligand; inhibitory; PMID 12775774
- WNT2B (Protein Wnt-2b): listed by CellPhoneDB v5; Signaling by WNT inhibition; ligand-ligand; inhibitory; PMID 12775774
- WNT4 (Protein Wnt-4): listed by CellPhoneDB v5; Signaling by WNT inhibition; ligand-ligand; inhibitory; PMID 12775774
- WNT5B (Protein Wnt-5b): listed by CellPhoneDB v5; Signaling by WNT inhibition; ligand-ligand; inhibitory; PMID 12775774
- WNT6 (Protein Wnt-6): listed by CellPhoneDB v5; Signaling by WNT inhibition; ligand-ligand; inhibitory; PMID 12775774
- WNT7A (Protein Wnt-7a): listed by CellPhoneDB v5; Signaling by WNT inhibition; ligand-ligand; inhibitory; PMID 12775774
- WNT7B (Protein Wnt-7b): listed by CellPhoneDB v5; Signaling by WNT inhibition; ligand-ligand; inhibitory; PMID 12775774
- WNT8B (Protein Wnt-8b): listed by CellPhoneDB v5; Signaling by WNT inhibition; ligand-ligand; inhibitory; PMID 12775774
- WNT9A (Protein Wnt-9a): listed by CellPhoneDB v5; Signaling by WNT inhibition; ligand-ligand; inhibitory; PMID 12775774
- WNT9B (Protein Wnt-9b): listed by CellPhoneDB v5; Signaling by WNT inhibition; ligand-ligand; inhibitory; PMID 12775774